Caption: Schematic diagram of the JA biosynthesis pathway. Key enzymes are shown in boxes, with solid black lines and arrows indicating individual biosynthesis steps. The ellipsis indicates a variety of other products. α-LeA, α-linolenic acid; 9-HPOT, 9-hydroperoxylinolenic acid; 13-HPOT, 13-hydroperoxylinolenic acid; 12S, 13S-EOT, 12S, 13S-epoxy-linolenic acid; cis-(+)-12-OPDA, cis-(+)-12-oxo-phydienoic acid; OPC-8, 8-(3-oxo-2-(pent-2-enyl) cyclopentyl) octanoic acid; α-ketols, 13-hydroxy-12-oxo-octadecadienoic acid; γ-ketols, 9-hydroxy-12-oxo-octadecadienoic acid; 9-LOX, 9-lipoxygenase; 13-LOX, 13-lipoxygenase; AOS, allene oxide synthase; AOC, allene oxide cyclase; OPR3, 12-OPDA reductase3.
Paper: Identification and Characterization of Jasmonic Acid Biosynthetic Genes in Salvia miltiorrhiza Bunge. Xiaoshan Xue, et al. Int J Mol Sci. 2022 Aug;23(16):9384. PMC9409215, F1
Pathway figure: Identification and Characterization of Jasmonic Acid Biosynthetic Genes in Salvia miltiorrhiza Bunge
